Organism: Vibrio angustum S14
Source: RegPrecise 3
Regulator type: Transcription factor
Regulation mode: activator
Size: 1 genes in 1 operons
Method: comparative genomics reconstruction; positions are relative to the first gene's start codon

Regulated operons:
Operon zntA
  Site: ACCTTAGACATTACTCCAAGGT at -65 (score 5.9)
  zntA (VAS14_05123): Lead, cadmium, zinc and mercury transporting ATPase (EC 3.6.3.3) (EC 3.6.3.5)

Regulon: ZntR regulon
Biological process: Zinc resistance
Effector: Zinc ion, (Zn2+)
Regulator family: MerR
Regulator locus tag: VAS14_19081
Regulog: ZntR - Vibrionales
